# Acquired Hypogammaglobulinemia
Organism: Homo sapiens
Source: DisGeNet, disease

Members (11):
- CD19, CD81, CR2, ICOS, IKZF1, IL21, MS4A1, NFKB1, NFKB2, TNFRSF13B, TNFRSF13C